Candidate Homo sapiens genes, from OCR of the figure and alias matching: AIP, FES, MRO, PAM, TF

Caption: Overview of the pathways found in vertebrate retortamonads. A, core metabolic pathways reconstructed from transcriptomic data showing enzymatic steps where substrate-level phosphorylation yields chemical energy in the form of ATP. Abbreviations: 2OG – 2-oxoglutarate, FA – fatty acid, MVA – mevalonate, OAA – oxaloacetate, orn – ornithine, pyr – pyruvate, R5P – ribose 5-phosphate, (m)THF – (5,10-methylene)-tetrahydrofolate. Numbers denote enzymes as follows. Arg dihydrolase pathway: 1 – Arg deiminase, 2 – orn carbamoyltransferase, 3 – carbamate kinase, 4 – orn decarboxylase. Storage sugars: 1 – phosphoglucomutase, 2 – glucose-phosphate uridylyltransferase, 3 – glycogen synthase, 4 – glycogen branching enzyme and glucanotransferase, 5 – glycogen debranching enzyme, 6 – glycogen phosphorylase, α- and β-amylase, 6B – ADP-sugar diphosphatase. Glycolysis: 1 – glucokinase, 2 – glucose-phosphate isomerase, 3 – PPi-phosphofructokinase, 4 – aldolase, 5 – triose-phosphate isomerase, 6 – glyceraldehyde-phosphate dehydrogenase, 7 – phosphoglycerate kinase, 8 – phosphoglycerate mutase, 9 – enolase. Pentose-phosphate cycle: 1 – transketolase, 2 – ribose-phosphate epimerase, 3 – ribose-phosphate isomerase. Pyruvate hub: 1 – pyruvate kinase, 2 – pyruvate, phosphate dikinase, 3 – pyruvate:ferredoxin oxidoreductase, 4 – acetyl-CoA synthase, 5 – alcohol dehydrogenase, 6 – aldehyde dehydrogenase, 7 – Ser ammonia lyase, 8 – malic enzyme, 9 – malate dehydrogenase, 10 – PEP carboxykinase, 11 – methylmalonyl-CoA:pyruvate transcarboxylase. Transamination: 1 – Asp transaminase, 2 – Glu dehydrogenase, 3 – Ala transaminase, 4 – asparaginase, 5 – Asp-ammonia ligase. Cys synthesis: 1 – Ser O-acetyltransferase, 2 – Cys synthase. Fatty acid elongation: 1 – acyl-CoA synthase, 2 – ketoacyl-CoA synthase, 3 – ketoacyl-CoA reductase, 4 – hydroxyacyl-CoA dehydratase, 5 – trans-enoyl-CoA reductase, 6 – acyl-CoA thioesterase. Terpenoids: 1 – acetyl-CoA acetyltransferase, 2 – HMGC synthase, 3 – HMGC reductase, 4 – mevalonate kinase, 5 – phosphomevalonate kinase, 6 – diphosphomevalonate decarboxylase, 7 – IPP isomerase, 8 – IPP synthase, 9 – undecaprenyl diphosphate synthase, 10 – farnesyltransferase. B, summary of mitochondrial translocon subunits found in retortamonads. Color code same as in A. C, summary of components of the Fe-S cluster assembly systems ISC and CIA found in retortamonads. For simplicity, only one subunit is drawn per complex, although most subunits are typically multimeric. Color code same as in A, arrows designate cluster assembly steps and transfer among the subunits and to the client proteins. How exactly clusters are assembled with IscA is a matter of debate.
Paper: Retortamonads from vertebrate hosts share features of anaerobic metabolism and pre-adaptations to parasitism with diplomonads. Zoltán Füssy, et al. Parasitol Int. 2021 Jun;82:102308. PMC7985675, F2
Pathway figure: Retortamonads from vertebrate hosts share features of anaerobic metabolism and pre-adaptations to parasitism with diplomonads
